Activation of the AhR leading to metastatic breast cancer (part 2 of 2)

Several studies have found that the activation of the AhR by stressors such as TCDD, can promote a decrease in apoptosis (KER2569), which is a deleterious event with regards to cancer (Al-Dhfyan et al., 2017 Jan 19, Bekki et al., 2015). Additionally, an increase in cell death was found when blocking the AhR pathway using AhR silencing (RNA interference or knock-out), knockout cell lines or antagonists (CH223191 or alpha-naphthoflavone) (Goode et al., 2013 Dec 15, Al-Dhfyan et al., 2017 Jan 19, Bekki et al., 2015, Regan Anderson et al., 2018). The most frequently used assay to evaluate apoptosis was cytometry with the use of Annexin V: this was performed with ER-positive cells lines (MCF-7, T-47D), triple negative cell lines (MDA-MB-231, HS 578), cells over-expressing the Her2 (SK-BR-3) and cells lines derived from cancer samples from patients (Goode et al., 2013 Dec 15, Al-Dhfyan et al., 2017 Jan 19, Bekki et al., 2015, Regan Anderson et al., 2018, Fujisawa et al., 2011).
The concordance of the evidence was classified as “moderate” since the aim of most studies was to evaluate the capacity to survive in an apoptosis-promoting environment (i.e., chemotherapeutic drugs). Indeed, they assessed the resistance to chemotherapy agents such as doxorubicin and paclitaxel and found that the concomitant inactivation of the AhR pathway could decrease the resistance to these chemotherapy agents through an increase in cell death when compared to cells with a functional (or expressed at sufficient levels) AhR (Goode et al., 2013 Dec 15, Al-Dhfyan et al., 2017 Jan 19, Bekki et al., 2015, Regan Anderson et al., 2018, Fujisawa et al., 2011). Since the environment was modified by the presence of chemotherapy, the hypothesis of an alternative pathway cannot be completely discarded. It must be noticed that the exact biological mechanisms linking the activation of the AhR to the decrease in apoptosis remains unclear. Indeed, Anderson et al. suggested that the AhR interacts with the glucocorticoid receptor (GR) and the hypoxia inducible factor-2α (HIF-2α) (Regan Anderson et al., 2018). The presence of the GR is associated with a poor prognosis, notably in triple negative breast cancer (Pan et al., 2011, Moran et al., 2000 Feb 15). Indeed, this receptor is involved in survival and resistance to chemotherapy through up-regulation of c-myc, Bcl2 and Kruppel-like factor 5 (Pan et al., 2011, Wu et al., 2004, Li et al., 2017). Both GR and HIF 2α could be up regulated by the AhR. They then activate Brk (also known as PTK6), a ligand of EGFR (epidermal growth factor receptor), involved in the inhibition of apoptosis (Regan Anderson et al., 2018, Li et al., 2012). Another possible mechanism suggested by Bekki et al. is that the decrease in apoptosis was caused by the induction of cyclooxygenase 2 (COX-2) and the NF-κB subunit RelB (Bekki et al., 2015). They both prevent apoptosis through induction of Bcl2, an anti-apoptotic factor (Tsujii and DuBois, 1995, Vogel et al., 2007, Thomas et al., 2020, Baud and Jacque, 2008 Dec, Demicco et al., 2005 Nov, Wang et al., 2007 Apr, Liu et al., 2001 May 25).
KER 2577: Decreased apoptosis promotes tumor growth
For KER 2577, in vivo, Goode et al. showed that the knockout of the AhR in mice reduced tumor growth through an increase of cell apoptosis (Goode et al., 2013 Dec 15).
The relationship between decreased apoptosis and increase in tumor growth (KER 2577) is not detailed here due to extensive evidence in the scientific literature (Hanahan and Weinberg, 2011 Mar 4).
KER 2570: Activation of the AhR leads to an increased cell motility
The activation of the AhR can modulate cell motility in different types of breast cancers such as: ER-positive cells lines (MCF-7, T-47D, ZR-75–1), triple negative (MDA-MB-231, MDA-MB-435, HS-578-T, SUM149), and cells overexpressing the Her2 (SK-BR-3) (Goode et al., 2013 Dec 15, Regan Anderson et al., 2018, Parks et al., 2014 Nov, Pontillo et al., 2011 Apr, Qin et al., 2011 Oct 20, Nguyen et al., 2016 Nov 15, Novikov et al., 2016 Nov, Miret et al., 2016 Jul, Shan et al., 2020 Nov, Dwyer et al., 2021 Feb, Narasimhan et al., 2018 May 7, Hsieh et al., 2012 Feb). Activation of the AhR with TCDD, butyl-benzyl phthalate, di-n-butyl phthalate, hexachlorobenzene, and benzo[a]pyrene can promote cell migration in different assays (Parks et al., 2014 Nov, Pontillo et al., 2011 Apr, Qin et al., 2011 Oct 20, Novikov et al., 2016 Nov, Miret et al., 2016 Jul, Shan et al., 2020 Nov, Narasimhan et al., 2018 May 7, Hsieh et al., 2012 Feb). On the other hand, the use of AhR antagonists, AhR silencing or AhR knockout reversed this effect (Goode et al., 2013 Dec 15, Regan Anderson et al., 2018, Parks et al., 2014 Nov, Pontillo et al., 2011 Apr, Qin et al., 2011 Oct 20, Novikov et al., 2016 Nov, Shan et al., 2020 Nov, Narasimhan et al., 2018 May 7, Hsieh et al., 2012 Feb). The most frequently used assays for evaluating cell migration were the scratch wound assay and the transwell chamber assay. Only three works evaluated the dose–response concordance of AhR activation with stressors and cell migration (Pontillo et al., 2011 Apr, Miret et al., 2016 Jul, Shan et al., 2020 Nov). The evidence was therefore classified as “moderate”.
KER 2572: Activation of the AhR leads to an increased invasion
Due to the extensive robust and concordant literature of the link between activation of the AhR-increased cell motility-increased invasion-breast cancer progression, the confidence in these key events was rated as high. However, due to the use of ligands to activate the AhR, it cannot be completely ruled out that alternative pathways (independent of the AhR) can also contribute to these features. For instance, 2 main pathways seem to explain this increase in migration and invasion: the c-Src/HER1/STAT5b, and ERK1/2 pathways. Yet, these pathways seem only to explain the relation between the AhR activation and cell migration / invasion, when the ligand used is hexachlorobenzene, an organochlorinated pesticide (Pontillo et al., 2011 Apr, Miret et al., 2016 Jul, Pontillo et al., 2013 May 1). Even though alternative mechanisms may present themselves, all studies blocked the AhR pathway and found a decrease in cell migration/invasion. The evidence for alternative mechanisms was therefore classified as “moderate” and the biological plausibility of KER was also classified as “moderate”.
KER 1306: Increased cell motility promotes organ invasion
The relation between cell migration and organ invasion has already been shown (KER-1306, https://aopwiki.org/relationships/1306). Since the 2 are closely linked, most articles studied both cell migration (chemo-tactic) and the capacity to invade the extra-cellular matrix. Cell invasion is indeed defined as the capacity of a cell to migrate and degrade/invade the extracellular matrix. In vitro, this process was evaluated mostly using transwell chamber with Matrigel® and the presence of matrix metalloproteinases (MMP). This effect was found in ER-positive cells, triple negative cell lines and cells overexpressing the Her2.
KER 2572: Activation of the AhR leads to an increased invasion
The activation of the AhR through the use of different ligands (benzophenone, butyl benzyl phthalate, di-n-butyl phthalate, hexachlorobenzene, chlorpyrifos, TCDD) or the blockage of the AhR (silencing, KO or antagonism) increased or decreased cell invasion, respectively (Parks et al., 2014 Nov, Qin et al., 2011 Oct 20, Nguyen et al., 2016 Nov 15, Miret et al., 2016 Jul, Shan et al., 2020 Nov, Narasimhan et al., 2018 May 7, Hsieh et al., 2012 Feb, Pontillo et al., 2013 May 1, Miller et al., 2005, Belguise et al., 2007 Dec 15, Yamashita et al., 2018 May 1, Miret et al., 2020 May). The dose–response concordance for cell invasion was demonstrated using increasing doses of hexachlorobenzene, benzo[a]pyrene, chlorpyrifos and TCDD (Miret et al., 2016 Jul, Shan et al., 2020 Nov, Pontillo et al., 2013 May 1, Miller et al., 2005, Miret et al., 2020 May). To further explore cell invasion, Nguyen et al. created a model of a lymphatic barrier using a three-dimensional lymph endothelial cell as a monolayer co-cultured with spheroids of MDA-MB231 cells (Nguyen et al., 2016 Nov 15). They found that silencing or antagonizing the AhR (DIM) or activating the AhR (FICZ) respectively decreased or increased invasion of the lymphatic barrier.
On an organ level, in vivo, an increase in metastasis has been found in mice and zebrafish after the activation of the AhR with different ligands (butyl benzyl phthalate, di-n-butyl phthalate, hexachlorobenzene, TCDD) (Goode et al., 2014, Shan et al., 2020 Nov, Narasimhan et al., 2018 May 7, Hsieh et al., 2012 Feb, Pontillo et al., 2013 May 1). In the zebrafish model, Narasimham et al. treated the animals either with triple negative MDA-MB-231 cells only (untreated) or with MDA-MB-231 cells treated with an AhR inhibitor (CB7993113 or CH22319) (Narasimhan et al., 2018 May 7). Untreated fish had significantly more metastasis (OR = 9, IC95%=3–35). Similar results were found using mice models (Goode et al., 2014, Shan et al., 2020 Nov, Narasimhan et al., 2018 May 7, Hsieh et al., 2012 Feb, Pontillo et al., 2013 May 1).
KER 2568: Activation of the AhR leads to an increased inflammation
In triple negative breast cell lines (MDA-MB436, MDA-MB-231) and ER-positive cell lines, it has been shown that the activation of the AhR can lead to an increase in inflammation. (Bekki et al., 2015, Miller et al., 2005, Yamashita et al., 2018 May 1, Degner et al., 2009 Jan, Vogel et al., 2011 Aug 1, Kolasa et al., 2013 Apr 25, Vacher et al., 2018, Malik et al., 2019 Oct). The stressors mainly used to activate the AhR were TCDD followed by benzo[a]pyrene and 2-amino-1-methyl-6-phenylimidazo [4, 5-b] pyridine (PhiP). After AhR inhibition (KO or antagonists), a decrease in inflammation biomarkers was found (Miller et al., 2005, Yamashita et al., 2018 May 1, Degner et al., 2009 Jan, Vogel et al., 2011 Aug 1, Kolasa et al., 2013 Apr 25). Assays evaluating cell inflammation were quantitative dosages of IL-6, IL-8 and Cox2 activity/expression. Cox-2 and IL-8 were amongst the top “gene concepts” retrieved by the PubTator Central tool, likewise, “inflammation” was frequently found as a disease concept. The most consensual pathway linking the AhR activation to cell inflammation was the NF-kB pathway (Vogel et al., 2011 Aug 1, Kolasa et al., 2013 Apr 25). Only half of the studies found a dose–response relationship (Miller et al., 2005, Kolasa et al., 2013 Apr 25, Malik et al., 2019 Oct). No studies were carried out in vivo for breast cancer and therefore the concordance and evidence were classified as “moderate”.
AOP 21 also found the association between AhR activation and inflammation via COX 2 (Aryl hydrocarbon receptor activation leading to early life stage mortality, via increased COX-2) with a weight of evidence classified as “high”. Indeed, the AhR/ARNT heterodimer links to the dioxin responsive elements which in turn up-regulates COX-2 (66,67].
KER 2573: Inflammation promotes organ invasion
In the specific setting of AhR activation, only 2 studies showed the continuum between AhR activation – increased inflammation – increased invasion (Miller et al., 2005, Yamashita et al., 2018 May 1). However, in general, there is extensive knowledge on the relationship between cell inflammation and organ invasion. First, COX-2 is expressed at higher levels in triple negative invasive breast cancers than in less aggressive ER-positive cancers (Gilhooly and Rose, 1999 Aug, Liu and Rose, 1996 Nov 15). COX-2 catalyzes the conversion of arachidonic acid into prostaglandin H2, a pro-inflammatory factor, and is therefore considered as a prognosis factor in breast cancer (Ristimäki et al., 2002 Feb 1, Parrett et al., 1997 Mar). Transfection with COX-2 triple negative MDA-MB-435 cells increased cell migration 2-fold compared to control cells in a transwell-Matrigel® assay. Antagonism of COX-2 through an inhibitor (NS-398) reversed this action in a dose-dependent way (Singh et al., 2005 May). Second, in vivo, the use of anti-inflammatory treatments such as celecoxib (COX-2 inhibitor) can reduce tumor growth and spread (Harris et al., 2000 Apr 15). Finally, epidemiologic evidence suggests that inflammatory breast cancers have the worse prognosis. Indeed, the median overall survival of patients with inflammatory breast cancer compared with those with non-inflammatory breast cancer tumors is 4.75 years versus 13.40 years for stage III disease and 2.27 years versus 3.40 years for stage IV disease (Schlichting et al., 2012 Aug, Fouad et al., 2017 Apr).
The mechanism of action of COX-2 are consensual. COX-2 promotes cell invasion through upregulation of MMPs (notably 2 and 9) (Takahashi et al., 1999 Oct 22, Sivula et al., 2005 Feb, Larkins et al., 2006 Jul). Moreover, COX-2 could also activate the urokinase plasminogen activator (uPA) which degrades the basal membrane of epithelia (Singh et al., 2005 May, Takahashi et al., 1999 Oct 22, Larkins et al., 2006 Jul, Guyton et al., 2000 Mar).
The relationship between inflammation and invasion is well document therefore the evidence was classified as “strong”.
KER 2574: Inflammation promotes angiogenesis
Likewise, two studies evaluated the specific continuum AhR activation – increased inflammation – increased angiogenesis (Pontillo et al., 2015 Nov 19, Zárate et al., 2020 Aug). As previously mentioned, the AhR activation increases inflammation, notably through an increase in COX 2 (Bekki et al., 2015, Miller et al., 2005, Degner et al., 2009 Jan, Pontillo et al., 2015 Nov 19, Zárate et al., 2020 Aug).
COX-2 can promote angiogenesis through an increase in VEGF (Vascular endothelial growth factor) (Harris et al., 2014 Oct 10, Kirkpatrick et al., 2002). In a pathologic study characterizing 46 breast cancer specimen using immunochemistry, it was found that the density of microvessels was significantly higher in patients with COX-2 expression than in those without expression (p = 0.03) (Costa et al., 2002 Jun). The relationship between COX-2 and angiogenesis has also been shown in gastric and colorectal cancer (Tsujii et al., 1998 May 29, Uefuji et al., 2000 Jan). Indeed, colon carcinoma cells overexpressing COX-2 produce proangiogenic factors (VEGF, bFGF, TBF-β, PDGF, and endothelin-1), and stimulate endothelial migration and the formation of tube vessels. These effects were reversed by an inhibitor (NS-398). In vivo, Diclofenac, a COX-2 inhibitor, decreased angiogenesis in mice presenting a colorectal cancer (Seed et al., 1997 May 1). Likewise, in a murine model of breast cancer, celecoxib (a selective COX-2 inhibitor) reduced metastasis and tumor burden through a decrease of micro vessel density and VEGF (Yoshinaka et al., 2006 Dec, Zhang et al., 2004 Sep). In clinical studies, patients with inflammatory breast cancers have increased levels of genes involved in angiogenesis such as VEGF (Van der Auwera et al., 2004 Dec 1). Patients with an inflammatory breast cancer benefit the most from anti-angiogenic treatment bevacizumab (Pierga et al., 2012 Apr).
The evidence was classified as “moderate” due to the lack of dose response studies.
KER 1266: Activation of the AhR leads to an increased endothelial migration
The activation of the AhR can lead to an increased endothelial cell migration. This was found when HMEC-1 or EA.hy926 cells were co-cultured with ER-positive MCF-7 cells and triple negative MDA-MB-231 cells (Pontillo et al., 2015 Nov 19, Zárate et al., 2020 Aug). The assay mainly used was the Matrigel® / tube formation assay. Only one study found an increase in endothelial cell proliferation and not migration, therefore it was not kept as a KE (Pontillo et al., 2015 Nov 19). The main pathway explaining this relationship was again related to the activation of COX2 and subsequently to the increase in VEGF. The association between the activation of the AhR and endothelial cell migration was classified as “weak” since only 2 studies explored this feature, and both used hexachlorobenzene as a stressor. However, these works were robust with strong evidence, and both found a reversed association after AhR blockage. No contradicting results were found in the scientific literature.
As opposed to our work, another AOP displayed a link between AhR activation and angiogenesis (AOP 150) and found that activation of the receptor could decrease VEGF production with moderate evidence and quantitative understanding. It must be noted that these AOPs applied only to chicken, zebrafish, and certain rodents whereas our AOP concerns humans. As detailed further, the AhR presents a variability between species which must be considered.
KER 1267: Increased endothelial migration promotes angiogenesis
Pontillo et al. treated mice with increasing doses of hexachlorobenzene and then calculated the vessel density in mammary fat pads (Pontillo et al., 2015 Nov 19). They found that mice treated with hexachlorobenzene had a higher vessel density with a dose–response concordance. Treatment by AhR antagonists completely reversed this association (Pontillo et al., 2015 Nov 19, Zárate et al., 2020 Aug). The relationship between endothelial migration and angiogenesis was not detailed here since there is existing extensive knowledge (Lamalice et al., 2007 Mar 30, Norton and Popel, 2016 Nov 14, Ausprunk and Folkman, 1977 Jul 1). The KER 12 was considered as “strong”.
KER 3137, 3138 and 3137: Increased tumor growth, increased invasion, and increased angiogenesis lead to breast cancer metastasis
Due to extensive data in the scientific literature and the empirical evidence in favor of these KERs, these KERs were not detailed here.

Known modulating factors:
Modulating Factor (MF) | Influence or Outcome | KER(s) involved
| |

Potential applications:
AhR activation is defined as a stressor-agnostic molecular initiating event; however, the downstream biological consequences of this activation are not uniform across ligands. The AhR binds a wide range of structurally diverse ligands, including persistent environmental contaminants such as TCDD and polycyclic aromatic hydrocarbons, as well as endogenous metabolites and dietary compounds. These ligands differ in affinity, metabolic stability, and duration of receptor activation, resulting in distinct transcriptional programs and biological outcomes (Safe et al., 2013; Larigot et al., 2021). In particular, persistent ligands such as TCDD induce sustained AhR activation, whereas endogenous ligands typically trigger transient and sometimes qualitatively different responses. Therefore, although the MIE is defined generically as AhR activation, the present AOP is primarily supported by evidence derived from specific ligand classes and should not be extrapolated to all AhR agonists.
Current evidence linking prototypical AhR ligands to the adverse outcome remains indirect. Experimental studies have shown that exposure to AhR agonists such as TCDD or polycyclic aromatic hydrocarbons can promote pro-metastatic phenotypes in breast cancer models, including increased migration, invasion, and tumor growth. However, no study has demonstrated a complete causal sequence from ligand exposure through all key events to metastatic breast cancer in vivo. This limitation reflects both the complexity of the disease and the current state of the literature, and it has been taken into account in the weight-of-evidence assessment.”

References:
1. Bray F, Ferlay J, Soerjomataram I, Siegel RL, Torre LA, Jemal A. Global cancer statistics 2018: GLOBOCAN estimates of incidence and mortality worldwide for 36 cancers in 185 countries. CA Cancer J Clin. 2018;68(6):394–424.
2. Henley SJ, Ward EM, Scott S, Ma J, Anderson RN, Firth AU, et al. Annual report to the nation on the status of cancer, part I: National cancer statistics. Cancer. 2020 May 15;126(10):2225–49.
3. Koual M, Tomkiewicz C, Cano-Sancho G, Antignac JP, Bats AS, Coumoul X. Environmental chemicals, breast cancer progression and drug resistance. Environ Health Glob Access Sci Source. 2020 Nov 17;19(1):117.
4. Koual M, Cano-Sancho G, Bats AS, Tomkiewicz C, Kaddouch-Amar Y, Douay-Hauser N, et al. Associations between persistent organic pollutants and risk of breast cancer metastasis. Environ Int. 2019;132:105028.
5. Koual M, Tomkiewicz C, Guerrera IC, Sherr D, Barouki R, Coumoul X. Aggressiveness and Metastatic Potential of Breast Cancer Cells Co-Cultured with Preadipocytes and Exposed to an Environmental Pollutant Dioxin: An in Vitro and in Vivo Zebrafish Study. Environ Health Perspect. 2021 Mar;129(3):37002.
6. Larigot L, Benoit L, Koual M, Tomkiewicz C, Barouki R, Coumoul X. Aryl Hydrocarbon Receptor and Its Diverse Ligands and Functions: An Exposome Receptor. Annu Rev Pharmacol Toxicol. 2021 Sep 9;
7. Zudaire E, Cuesta N, Murty V, Woodson K, Adams L, Gonzalez N, et al. The aryl hydrocarbon receptor repressor is a putative tumor suppressor gene in multiple human cancers. J Clin Invest. 2008 Feb;118(2):640–50.
8. Kim DW, Gazourian L, Quadri SA, Romieu-Mourez R, Sherr DH, Sonenshein GE. The RelA NF-kappaB subunit and the aryl hydrocarbon receptor (AhR) cooperate to transactivate the c-myc promoter in mammary cells. Oncogene. 2000 Nov 16;19(48):5498–506.
9. Li ZD, Wang K, Yang XW, Zhuang ZG, Wang JJ, Tong XW. Expression of aryl hydrocarbon receptor in relation to p53 status and clinicopathological parameters in breast cancer. Int J Clin Exp Pathol. 2014;7(11):7931–7.
10. Zhao S, Ohara S, Kanno Y, Midorikawa Y, Nakayama M, Makimura M, et al. HER2 overexpression-mediated inflammatory signaling enhances mammosphere formation through up-regulation of aryl hydrocarbon receptor transcription. Cancer Lett. 2013 Mar 1;330(1):41–8.
11. Goode GD, Ballard BR, Manning HC, Freeman ML, Kang Y, Eltom SE. Knockdown of aberrantly upregulated aryl hydrocarbon receptor reduces tumor growth and metastasis of MDA-MB-231 human breast cancer cell line. Int J Cancer. 2013 Dec 15;133(12):2769–80.
12. Kanno Y, Takane Y, Izawa T, Nakahama T, Inouye Y. The inhibitory effect of aryl hydrocarbon receptor repressor (AhRR) on the growth of human breast cancer MCF-7 cells. Biol Pharm Bull. 2006 Jun;29(6):1254–7.
13. Stanford EA, Wang Z, Novikov O, Mulas F, Landesman-Bollag E, Monti S, et al. The role of the aryl hydrocarbon receptor in the development of cells with the molecular and functional characteristics of cancer stem-like cells. BMC Biol. 2016 Mar 16;14:20.
14. Goode G, Pratap S, Eltom SE. Depletion of the aryl hydrocarbon receptor in MDA-MB-231 human breast cancer cells altered the expression of genes in key regulatory pathways of cancer. PloS One. 2014;9(6):e100103.
15. Safe S, Wormke M, Samudio I. Mechanisms of inhibitory aryl hydrocarbon receptor-estrogen receptor crosstalk in human breast cancer cells. J Mammary Gland Biol Neoplasia. 2000 Jul;5(3):295–306.
16. Carvaillo JC, Barouki R, Coumoul X, Audouze K. Linking Bisphenol S to Adverse Outcome Pathways Using a Combined Text Mining and Systems Biology Approach. Environ Health Perspect. 2019 Apr;127(4):47005.
17. Zgheib E, Kim MJ, Jornod F, Bernal K, Tomkiewicz C, Bortoli S, et al. Identification of non-validated endocrine disrupting chemical characterization methods by screening of the literature using artificial intelligence and by database exploration. Environ Int. 2021 Sep;154:106574.
18. Rugard M, Coumoul X, Carvaillo JC, Barouki R, Audouze K. Deciphering Adverse Outcome Pathway Network Linked to Bisphenol F Using Text Mining and Systems Toxicology Approaches. Toxicol Sci Off J Soc Toxicol. 2020 Jan 1;173(1):32–40.
19. Jornod F, Rugard M, Tamisier L, Coumoul X, Andersen HR, Barouki R, et al. AOP4EUpest: mapping of pesticides in adverse outcome pathways using a text mining tool. Bioinforma Oxf Engl. 2020 Aug 1;36(15):4379–81.
20. Jornod F, Jaylet T, Blaha L, Sarigiannis D, Tamisier L, Audouze K. AOP-helpFinder webserver: a tool for comprehensive analysis of the literature to support adverse outcome pathways development. Bioinforma Oxf Engl. 2021 Oct 30;btab750.
21. Wei CH, Kao HY, Lu Z. PubTator: a web-based text mining tool for assisting biocuration. Nucleic Acids Res. 2013 Jul;41(Web Server issue):W518-522.
22. Wei CH, Allot A, Leaman R, Lu Z. PubTator central: automated concept annotation for biomedical full text articles. Nucleic Acids Res. 2019 Jul 2;47(W1):W587–93.
23. OECD. Users’ Handbook supplement to the Guidance Document for developing and assessing Adverse Outcome Pathways. 2018 Feb 14 [cited 2021 Sep 14]; Available from: https://www.oecd-ilibrary.org/environment/users-handbook-supplement-to-the-guidance-document-for-developing-and-assessing-adverse-outcome-pathways_5jlv1m9d1g32-en
24. Hill AB. The Environment and Disease: Association or Causation? Proc R Soc Med. 1965 May;58(5):295–300.
25. Vinken M, Landesmann B, Goumenou M, Vinken S, Shah I, Jaeschke H, et al. Development of an adverse outcome pathway from drug-mediated bile salt export pump inhibition to cholestatic liver injury. Toxicol Sci Off J Soc Toxicol. 2013 Nov;136(1):97–106.
26. Becker RA, Ankley GT, Edwards SW, Kennedy SW, Linkov I, Meek B, et al. Increasing Scientific Confidence in Adverse Outcome Pathways: Application of Tailored Bradford-Hill Considerations for Evaluating Weight of Evidence. Regul Toxicol Pharmacol. 2015 Aug 1;72(3):514–37.
27. Al-Dhfyan A, Alhoshani A, Korashy HM. Aryl hydrocarbon receptor/cytochrome P450 1A1 pathway mediates breast cancer stem cells expansion through PTEN inhibition and β-Catenin and Akt activation. Mol Cancer. 2017 Jan 19;16(1):14.
28. Bekki K, Vogel H, Li W, Ito T, Sweeney C, Haarmann-Stemmann T, et al. The aryl hydrocarbon receptor (AhR) mediates resistance to apoptosis induced in breast cancer cells. Pestic Biochem Physiol. 2015 May;120:5–13.
29. Regan Anderson TM, Ma S, Perez Kerkvliet C, Peng Y, Helle TM, Krutilina RI, et al. Taxol Induces Brk-dependent Prosurvival Phenotypes in TNBC Cells through an AhR/GR/HIF-driven Signaling Axis. Mol Cancer Res MCR. 2018 Nov;16(11):1761–72.
30. Fujisawa Y, Li W, Wu D, Wong P, Vogel C, Dong B, et al. Ligand-independent activation of the arylhydrocarbon receptor by ETK (Bmx) tyrosine kinase helps MCF10AT1 breast cancer cells to survive in an apoptosis-inducing environment. Biol Chem. 2011 Oct;392(10):897–908.
31. Pan D, Kocherginsky M, Conzen SD. Activation of the glucocorticoid receptor is associated with poor prognosis in estrogen receptor-negative breast cancer. Cancer Res. 2011 Oct 15;71(20):6360–70.
32. Moran TJ, Gray S, Mikosz CA, Conzen SD. The glucocorticoid receptor mediates a survival signal in human mammary epithelial cells. Cancer Res. 2000 Feb 15;60(4):867–72.
33. Wu W, Chaudhuri S, Brickley DR, Pang D, Karrison T, Conzen SD. Microarray analysis reveals glucocorticoid-regulated survival genes that are associated with inhibition of apoptosis in breast epithelial cells. Cancer Res. 2004 Mar 1;64(5):1757–64.
34. Li Z, Dong J, Zou T, Du C, Li S, Chen C, et al. Dexamethasone induces docetaxel and cisplatin resistance partially through up-regulating Krüppel-like factor 5 in triple-negative breast cancer. Oncotarget. 2017 Feb 14;8(7):11555–65.
35. Li X, Lu Y, Liang K, Hsu JM, Albarracin C, Mills GB, et al. Brk/PTK6 sustains activated EGFR signaling through inhibiting EGFR degradation and transactivating EGFR. Oncogene. 2012 Oct 4;31(40):4372–83.
36. Tsujii M, DuBois RN. Alterations in cellular adhesion and apoptosis in epithelial cells overexpressing prostaglandin endoperoxide synthase 2. Cell. 1995 Nov 3;83(3):493–501.
37. Vogel CFA, Li W, Sciullo E, Newman J, Hammock B, Reader JR, et al. Pathogenesis of aryl hydrocarbon receptor-mediated development of lymphoma is associated with increased cyclooxygenase-2 expression. Am J Pathol. 2007 Nov;171(5):1538–48.
38. Thomas E, Dragojevic S, Price A, Raucher D. Thermally Targeted p50 Peptide Inhibits Proliferation and Induces Apoptosis of Breast Cancer Cell Lines. Macromol Biosci. 2020 Oct;20(10):e2000170.
39. Baud V, Jacque E. [The alternative NF-kB activation pathway and cancer: friend or foe?]. Med Sci MS. 2008 Dec;24(12):1083–8.
40. Demicco EG, Kavanagh KT, Romieu-Mourez R, Wang X, Shin SR, Landesman-Bollag E, et al. RelB/p52 NF-kappaB complexes rescue an early delay in mammary gland development in transgenic mice with targeted superrepressor IkappaB-alpha expression and promote carcinogenesis of the mammary gland. Mol Cell Biol. 2005 Nov;25(22):10136–47.
41. Wang X, Belguise K, Kersual N, Kirsch KH, Mineva ND, Galtier F, et al. Oestrogen signalling inhibits invasive phenotype by repressing RelB and its target BCL2. Nat Cell Biol. 2007 Apr;9(4):470–8.
42. Liu CH, Chang SH, Narko K, Trifan OC, Wu MT, Smith E, et al. Overexpression of cyclooxygenase-2 is sufficient to induce tumorigenesis in transgenic mice. J Biol Chem. 2001 May 25;276(21):18563–9.
43. Hanahan D, Weinberg RA. Hallmarks of cancer: the next generation. Cell. 2011 Mar 4;144(5):646–74.
44. Parks AJ, Pollastri MP, Hahn ME, Stanford EA, Novikov O, Franks DG, et al. In silico identification of an aryl hydrocarbon receptor antagonist with biological activity in vitro and in vivo. Mol Pharmacol. 2014 Nov;86(5):593–608.
45. Pontillo CA, García MA, Peña D, Cocca C, Chiappini F, Alvarez L, et al. Activation of c-Src/HER1/STAT5b and HER1/ERK1/2 signaling pathways and cell migration by hexachlorobenzene in MDA-MB-231 human breast cancer cell line. Toxicol Sci Off J Soc Toxicol. 2011 Apr;120(2):284–96.
46. Qin XY, Wei F, Yoshinaga J, Yonemoto J, Tanokura M, Sone H. siRNA-mediated knockdown of aryl hydrocarbon receptor nuclear translocator 2 affects hypoxia-inducible factor-1 regulatory signaling and metabolism in human breast cancer cells. FEBS Lett. 2011 Oct 20;585(20):3310–5.
47. Nguyen CH, Brenner S, Huttary N, Atanasov AG, Dirsch VM, Chatuphonprasert W, et al. AHR/CYP1A1 interplay triggers lymphatic barrier breaching in breast cancer spheroids by inducing 12(S)-HETE synthesis. Hum Mol Genet. 2016 Nov 15;25(22):5006–16.
48. Novikov O, Wang Z, Stanford EA, Parks AJ, Ramirez-Cardenas A, Landesman E, et al. An Aryl Hydrocarbon Receptor-Mediated Amplification Loop That Enforces Cell Migration in ER-/PR-/Her2- Human Breast Cancer Cells. Mol Pharmacol. 2016 Nov;90(5):674–88.
49. Miret N, Pontillo C, Ventura C, Carozzo A, Chiappini F, Kleiman de Pisarev D, et al. Hexachlorobenzene modulates the crosstalk between the aryl hydrocarbon receptor and transforming growth factor-β1 signaling, enhancing human breast cancer cell migration and invasion. Toxicology. 2016 Jul 29;366–367:20–31.
50. Shan A, Leng L, Li J, Luo XM, Fan YJ, Yang Q, et al. TCDD-induced antagonism of MEHP-mediated migration and invasion partly involves aryl hydrocarbon receptor in MCF7 breast cancer cells. J Hazard Mater. 2020 Nov 5;398:122869.
51. Dwyer AR, Kerkvliet CP, Krutilina RI, Playa HC, Parke DN, Thomas WA, et al. Breast Tumor Kinase (Brk/PTK6) Mediates Advanced Cancer Phenotypes via SH2-Domain Dependent Activation of RhoA and Aryl Hydrocarbon Receptor (AhR) Signaling. Mol Cancer Res MCR. 2021 Feb;19(2):329–45.
52. Narasimhan S, Stanford Zulick E, Novikov O, Parks AJ, Schlezinger JJ, Wang Z, et al. Towards Resolving the Pro- and Anti-Tumor Effects of the Aryl Hydrocarbon Receptor. Int J Mol Sci. 2018 May 7;19(5):1388.
53. Hsieh TH, Tsai CF, Hsu CY, Kuo PL, Lee JN, Chai CY, et al. Phthalates induce proliferation and invasiveness of estrogen receptor-negative breast cancer through the AhR/HDAC6/c-Myc signaling pathway. FASEB J Off Publ Fed Am Soc Exp Biol. 2012 Feb;26(2):778–87.
54. Pontillo CA, Rojas P, Chiappini F, Sequeira G, Cocca C, Crocci M, et al. Action of hexachlorobenzene on tumor growth and metastasis in different experimental models. Toxicol Appl Pharmacol. 2013 May 1;268(3):331–42.
55. Miller ME, Holloway AC, Foster WG. Benzo-[a]-pyrene increases invasion in MDA-MB-231 breast cancer cells via increased COX-II expression and prostaglandin E2 (PGE2) output. Clin Exp Metastasis. 2005;22(2):149–56.
56. Belguise K, Guo S, Yang S, Rogers AE, Seldin DC, Sherr DH, et al. Green tea polyphenols reverse cooperation between c-Rel and CK2 that induces the aryl hydrocarbon receptor, slug, and an invasive phenotype. Cancer Res. 2007 Dec 15;67(24):11742–50.
57. Yamashita N, Saito N, Zhao S, Terai K, Hiruta N, Park Y, et al. Heregulin-induced cell migration is promoted by aryl hydrocarbon receptor in HER2-overexpressing breast cancer cells. Exp Cell Res. 2018 May 1;366(1):34–40.
58. Miret N, Zappia CD, Altamirano G, Pontillo C, Zárate L, Gómez A, et al. AhR ligands reactivate LINE-1 retrotransposon in triple-negative breast cancer cells MDA-MB-231 and non-tumorigenic mammary epithelial cells NMuMG. Biochem Pharmacol. 2020 May;175:113904.
59. Degner SC, Papoutsis AJ, Selmin O, Romagnolo DF. Targeting of aryl hydrocarbon receptor-mediated activation of cyclooxygenase-2 expression by the indole-3-carbinol metabolite 3,3’-diindolylmethane in breast cancer cells. J Nutr. 2009 Jan;139(1):26–32.
60. Vogel CFA, Li W, Wu D, Miller JK, Sweeney C, Lazennec G, et al. Interaction of aryl hydrocarbon receptor and NF-κB subunit RelB in breast cancer is associated with interleukin-8 overexpression. Arch Biochem Biophys. 2011 Aug 1;512(1):78–86.
61. Kolasa E, Houlbert N, Balaguer P, Fardel O. AhR- and NF-κB-dependent induction of interleukin-6 by co-exposure to the environmental contaminant benzanthracene and the cytokine tumor necrosis factor-α in human mammary MCF-7 cells. Chem Biol Interact. 2013 Apr 25;203(2):391–400.
62. Vacher S, Castagnet P, Chemlali W, Lallemand F, Meseure D, Pocard M, et al. High AHR expression in breast tumors correlates with expression of genes from several signaling pathways namely inflammation and endogenous tryptophan metabolism. PloS One. 2018;13(1):e0190619.
63. Malik DES, David RM, Gooderham NJ. Interleukin-6 selectively induces drug metabolism to potentiate the genotoxicity of dietary carcinogens in mammary cells. Arch Toxicol. 2019 Oct;93(10):3005–20.
64. Jönsson ME, Kubota A, Timme-Laragy AR, Woodin B, Stegeman JJ. Ahr2-dependence of PCB126 effects on the swim bladder in relation to expression of CYP1 and cox-2 genes in developing zebrafish. Toxicol Appl Pharmacol. 2012 Dec 1;265(2):166–74.
65. Degner SC, Kemp MQ, Hockings JK, Romagnolo DF. Cyclooxygenase-2 promoter activation by the aromatic hydrocarbon receptor in breast cancer mcf-7 cells: repressive effects of conjugated linoleic acid. Nutr Cancer. 2007;59(2):248–57.
66. Gilhooly EM, Rose DP. The association between a mutated ras gene and cyclooxygenase-2 expression in human breast cancer cell lines. Int J Oncol. 1999 Aug;15(2):267–70.
67. Liu XH, Rose DP. Differential expression and regulation of cyclooxygenase-1 and -2 in two human breast cancer cell lines. Cancer Res. 1996 Nov 15;56(22):5125–7.
68. Ristimäki A, Sivula A, Lundin J, Lundin M, Salminen T, Haglund C, et al. Prognostic significance of elevated cyclooxygenase-2 expression in breast cancer. Cancer Res. 2002 Feb 1;62(3):632–5.
69. Parrett M, Harris R, Joarder F, Ross M, Clausen K, Robertson F. Cyclooxygenase-2 gene expression in human breast cancer. Int J Oncol. 1997 Mar;10(3):503–7.
70. Singh B, Berry JA, Shoher A, Ramakrishnan V, Lucci A. COX-2 overexpression increases motility and invasion of breast cancer cells. Int J Oncol. 2005 May;26(5):1393–9.
71. Harris RE, Alshafie GA, Abou-Issa H, Seibert K. Chemoprevention of breast cancer in rats by celecoxib, a cyclooxygenase 2 inhibitor. Cancer Res. 2000 Apr 15;60(8):2101–3.
72. Schlichting JA, Soliman AS, Schairer C, Schottenfeld D, Merajver SD. Inflammatory and non-inflammatory breast cancer survival by socioeconomic position in the Surveillance, Epidemiology, and End Results database, 1990-2008. Breast Cancer Res Treat. 2012 Aug;134(3):1257–68.
73. Fouad TM, Barrera AMG, Reuben JM, Lucci A, Woodward WA, Stauder MC, et al. Inflammatory breast cancer: a proposed conceptual shift in the UICC-AJCC TNM staging system. Lancet Oncol. 2017 Apr;18(4):e228–32.
74. Takahashi Y, Kawahara F, Noguchi M, Miwa K, Sato H, Seiki M, et al. Activation of matrix metalloproteinase-2 in human breast cancer cells overexpressing cyclooxygenase-1 or -2. FEBS Lett. 1999 Oct 22;460(1):145–8.
75. Sivula A, Talvensaari-Mattila A, Lundin J, Joensuu H, Haglund C, Ristimäki A, et al. Association of cyclooxygenase-2 and matrix metalloproteinase-2 expression in human breast cancer. Breast Cancer Res Treat. 2005 Feb;89(3):215–20.
76. Larkins TL, Nowell M, Singh S, Sanford GL. Inhibition of cyclooxygenase-2 decreases breast cancer cell motility, invasion and matrix metalloproteinase expression. BMC Cancer. 2006 Jul 10;6:181.
77. Guyton DP, Evans DM, Sloan-Stakleff KD. Urokinase Plasminogen Activator Receptor (uPAR): A Potential Indicator of Invasion for In Situ Breast Cancer. Breast J. 2000 Mar;6(2):130–6.
78. Pontillo C, Español A, Chiappini F, Miret N, Cocca C, Alvarez L, et al. Hexachlorobenzene promotes angiogenesis in vivo, in a breast cancer model and neovasculogenesis in vitro, in the human microvascular endothelial cell line HMEC-1. Toxicol Lett. 2015 Nov 19;239(1):53–64.
79. Zárate LV, Pontillo CA, Español A, Miret NV, Chiappini F, Cocca C, et al. Angiogenesis signaling in breast cancer models is induced by hexachlorobenzene and chlorpyrifos, pesticide ligands of the aryl hydrocarbon receptor. Toxicol Appl Pharmacol. 2020 Aug 15;401:115093.
80. Harris RE, Casto BC, Harris ZM. Cyclooxygenase-2 and the inflammogenesis of breast cancer. World J Clin Oncol. 2014 Oct 10;5(4):677–92.
81. Kirkpatrick K, Ogunkolade W, Elkak A, Bustin S, Jenkins P, Ghilchik M, et al. The mRNA expression of cyclo-oxygenase-2 (COX-2) and vascular endothelial growth factor (VEGF) in human breast cancer. Curr Med Res Opin. 2002;18(4):237–41.
82. Costa C, Soares R, Reis-Filho JS, Leitão D, Amendoeira I, Schmitt FC. Cyclo-oxygenase 2 expression is associated with angiogenesis and lymph node metastasis in human breast cancer. J Clin Pathol. 2002 Jun;55(6):429–34.
83. Tsujii M, Kawano S, Tsuji S, Sawaoka H, Hori M, DuBois RN. Cyclooxygenase regulates angiogenesis induced by colon cancer cells. Cell. 1998 May 29;93(5):705–16.
84. Uefuji K, Ichikura T, Mochizuki H. Cyclooxygenase-2 expression is related to prostaglandin biosynthesis and angiogenesis in human gastric cancer. Clin Cancer Res Off J Am Assoc Cancer Res. 2000 Jan;6(1):135–8.
85. Seed MP, Brown JR, Freemantle CN, Papworth JL, Colville-Nash PR, Willis D, et al. The inhibition of colon-26 adenocarcinoma development and angiogenesis by topical diclofenac in 2.5% hyaluronan. Cancer Res. 1997 May 1;57(9):1625–9.
86. Yoshinaka R, Shibata MA, Morimoto J, Tanigawa N, Otsuki Y. COX-2 inhibitor celecoxib suppresses tumor growth and lung metastasis of a murine mammary cancer. Anticancer Res. 2006 Dec;26(6B):4245–54.
87. Zhang S, Lawson KA, Simmons-Menchaca M, Sun L, Sanders BG, Kline K. Vitamin E analog alpha-TEA and celecoxib alone and together reduce human MDA-MB-435-FL-GFP breast cancer burden and metastasis in nude mice. Breast Cancer Res Treat. 2004 Sep;87(2):111–21.
88. Van der Auwera I, Van Laere SJ, Van den Eynden GG, Benoy I, van Dam P, Colpaert CG, et al. Increased angiogenesis and lymphangiogenesis in inflammatory versus noninflammatory breast cancer by real-time reverse transcriptase-PCR gene expression quantification. Clin Cancer Res Off J Am Assoc Cancer Res. 2004 Dec 1;10(23):7965–71.
89. Pierga JY, Petit T, Delozier T, Ferrero JM, Campone M, Gligorov J, et al. Neoadjuvant bevacizumab, trastuzumab, and chemotherapy for primary inflammatory HER2-positive breast cancer (BEVERLY-2): an open-label, single-arm phase 2 study. Lancet Oncol. 2012 Apr;13(4):375–84.
90. Lamalice L, Le Boeuf F, Huot J. Endothelial Cell Migration During Angiogenesis. Circ Res. 2007 Mar 30;100(6):782–94.
91. Norton KA, Popel AS. Effects of endothelial cell proliferation and migration rates in a computational model of sprouting angiogenesis. Sci Rep. 2016 Nov 14;6(1):36992.
92. Ausprunk DH, Folkman J. Migration and proliferation of endothelial cells in preformed and newly formed blood vessels during tumor angiogenesis. Microvasc Res. 1977 Jul 1;14(1):53–65.
93. Hahn ME. Aryl hydrocarbon receptors: diversity and evolution. Chem Biol Interact. 2002 Sep 20;141(1–2):131–60.
94. Korkalainen M, Tuomisto J, Pohjanvirta R. The AH receptor of the most dioxin-sensitive species, guinea pig, is highly homologous to the human AH receptor. Biochem Biophys Res Commun. 2001 Aug 3;285(5):1121–9.
95. Cohen-Barnhouse AM, Zwiernik MJ, Link JE, Fitzgerald SD, Kennedy SW, Hervé JC, et al. Sensitivity of Japanese quail (Coturnix japonica), Common pheasant (Phasianus colchicus), and White Leghorn chicken (Gallus gallus domesticus) embryos to in ovo exposure to TCDD, PeCDF, and TCDF. Toxicol Sci Off J Soc Toxicol. 2011 Jan;119(1):93–103.
96. Doering JA, Giesy JP, Wiseman S, Hecker M. Predicting the sensitivity of fishes to dioxin-like compounds: possible role of the aryl hydrocarbon receptor (AhR) ligand binding domain. Environ Sci Pollut Res Int. 2013 Mar;20(3):1219–24.
97. DiNatale BC, Schroeder JC, Francey LJ, Kusnadi A, Perdew GH. Mechanistic insights into the events that lead to synergistic induction of interleukin 6 transcription upon activation of the aryl hydrocarbon receptor and inflammatory signaling. J Biol Chem. 2010 Aug 6;285(32):24388–97.
98. Liu Z, Wu X, Zhang F, Han L, Bao G, He X, et al. AhR expression is increased in hepatocellular carcinoma. J Mol Histol. 2013 Aug;44(4):455–61.
99. Stanford EA, Ramirez-Cardenas A, Wang Z, Novikov O, Alamoud K, Koutrakis P, et al. Role for the Aryl Hydrocarbon Receptor and Diverse Ligands in Oral Squamous Cell Carcinoma Migration and Tumorigenesis. Mol Cancer Res MCR. 2016 Aug;14(8):696–706.
100. Koliopanos A, Kleeff J, Xiao Y, Safe S, Zimmermann A, Büchler MW, et al. Increased arylhydrocarbon receptor expression offers a potential therapeutic target for pancreatic cancer. Oncogene. 2002 Sep 5;21(39):6059–70.
101. Chang JT, Chang H, Chen PH, Lin SL, Lin P. Requirement of aryl hydrocarbon receptor overexpression for CYP1B1 up-regulation and cell growth in human lung adenocarcinomas. Clin Cancer Res Off J Am Assoc Cancer Res. 2007 Jan 1;13(1):38–45.
102. Moennikes O, Loeppen S, Buchmann A, Andersson P, Ittrich C, Poellinger L, et al. A constitutively active dioxin/aryl hydrocarbon receptor promotes hepatocarcinogenesis in mice. Cancer Res. 2004 Jul 15;64(14):4707–10.
103. Ishida M, Mikami S, Shinojima T, Kosaka T, Mizuno R, Kikuchi E, et al. Activation of aryl hydrocarbon receptor promotes invasion of clear cell renal cell carcinoma and is associated with poor prognosis and cigarette smoke. Int J Cancer. 2015 Jul 15;137(2):299–310.
104. Ishida M, Mikami S, Kikuchi E, Kosaka T, Miyajima A, Nakagawa K, et al. Activation of the aryl hydrocarbon receptor pathway enhances cancer cell invasion by upregulating the MMP expression and is associated with poor prognosis in upper urinary tract urothelial cancer. Carcinogenesis. 2010 Feb;31(2):287–95.
105. Diry M, Tomkiewicz C, Koehle C, Coumoul X, Bock KW, Barouki R, et al. Activation of the dioxin/aryl hydrocarbon receptor (AhR) modulates cell plasticity through a JNK-dependent mechanism. Oncogene. 2006 Sep 7;25(40):5570–4.
106. John K, Lahoti TS, Wagner K, Hughes JM, Perdew GH. The Ah receptor regulates growth factor expression in head and neck squamous cell carcinoma cell lines. Mol Carcinog. 2014 Oct;53(10):765–76.
107. AOP-Wiki [Internet]. [cited 2021 Sep 15]. Available from: https://aopwiki.org/
108. Brooks J, Eltom SE. Malignant transformation of mammary epithelial cells by ectopic overexpression of the aryl hydrocarbon receptor. Curr Cancer Drug Targets. 2011 Jun;11(5):654–69.
109. Currier N, Solomon SE, Demicco EG, Chang DLF, Farago M, Ying H, et al. Oncogenic signaling pathways activated in DMBA-induced mouse mammary tumors. Toxicol Pathol. 2005;33(6):726–37.
110. Pirkle JL, Wolfe WH, Patterson DG, Needham LL, Michalek JE, Miner JC, et al. Estimates of the half-life of 2,3,7,8-tetrachlorodibenzo-p-dioxin in Vietnam Veterans of Operation Ranch Hand. J Toxicol Environ Health. 1989;27(2):165–71.
111. Pesatori AC, Consonni D, Rubagotti M, Grillo P, Bertazzi PA. Cancer incidence in the population exposed to dioxin after the “Seveso accident”: twenty years of follow-up. Environ Health Glob Access Sci Source. 2009 Sep 15;8:39.
112. Warner M, Eskenazi B, Mocarelli P, Gerthoux PM, Samuels S, Needham L, et al. Serum dioxin concentrations and breast cancer risk in the Seveso Women’s Health Study. Environ Health Perspect. 2002 Jul;110(7):625–8.
Fulda, S., & Debatin, K. M. (2007). Apoptosis signaling in cancer. Experimental Cell Research, 313(9), 1503-1515. https://pubmed.ncbi.nlm.nih.gov/17296041/
Hanahan, D., & Weinberg, R. A. (2011). Hallmarks of cancer: The next generation. Cell, 144(5), 646-674. https://www.ncbi.nlm.nih.gov/pmc/articles/PMC5446472/
Luo, X., & Heng, H. H. (2003). Apoptosis and cancer therapy: lessons from the past and new directions. Current Pharmaceutical Design, 9(21), 1803-1816. https://pubmed.ncbi.nlm.nih.gov/14574468/
Schmitt, C. A., et al. (2000). Senescence and apoptosis. Oncogene, 19(56), 6207-6210. https://pubmed.ncbi.nlm.nih.gov/11101894/
Benson, A. B., et al. (2008). Tumor size and stage in colon and rectal cancer: Consistent prognostic factors over time. Annals of Surgery, 247(3), 421-429.
Clark, B. A., et al. (2009). New insights into the biology of human malignant melanoma. Annual Review of Medicine, 60, 361-377. https://pubmed.ncbi.nlm.nih.gov/19021562/
Friedl, P., & Weigelin, B. (2008. Interstitial cell migration and invasion in cancer and metastasis. Nature Reviews Cancer, 8(10), 700-710. https://www.ncbi.nlm.nih.gov/pmc/articles/PMC2724717/
Fearon, E. R., & Vogelstein, B. (1990). A genetic model for colorectal tumorigenesis. Cell, 61(5), 759-767. https://pubmed.ncbi.nlm.nih.gov/2202721/
Olive, P. L., et al. (2009. Inhibition of Hedgehog signaling enhances sensitivity of pancreatic cancer cells to gemcitabine. Clinical Cancer Research, 15(8), 2553-2562. https://pubmed.ncbi.nlm.nih.gov/19318265/